ModelSEED biochemistry: EC 2.1.2

53 reactions.

ATP + Formate + GAR <=> ADP + Phosphate + H+ + N-Formyl-GAR
  glycinamide ribonucleotide transformylase, rxn04783; EC 2.1.2.-; KEGG R06974; MetaCyc GARTRANSFORMYL2-RXN; BiGG GART; Rhea 24829, 24830, 24831, 24832; also called GAR transformylase-T; GARtransformylase-T; Phosphoribosylglycinamide formyltransferase 2
L-Serine + H4MPT <=> H2O + Glycine + 5,10-Methylenetetrahydromethanopterin
  5,10-methylenetetrahydromethanopterin:glycine hydroxymethyltransferase, rxn15964; EC 2.1.2.-, 2.1.2.1; dG'0 -1.7 +/- 0.0 kcal/mol (openTECR); KEGG R09099; MetaCyc THMPT-SER-RXN; Rhea 47104, 47105, 47106, 47107
ATP + Formate + GAR <=> ADP + Phosphate + H+ + N-Formyl-GAR
  GARTRANSFORMYL2-RXN.d, rxn32430; EC 2.1.2.-; KEGG R06974; MetaCyc GARTRANSFORMYL2-RXN; BiGG GART; Rhea 24829, 24830, 24831, 24832; also called GAR transformylase-T; GARtransformylase-T; Phosphoribosylglycinamide formyltransferase 2; glycinamide ribonucleotide transformylase; obsolete duplicate of rxn04783
H2O + CMP + METHYLENE-THF-GLU-N <=> THF-GLU-N + 5-hydroxymethylcytidine 5'-phosphate
  unnamed reaction, rxn43194; EC 2.1.2.-; MetaCyc RXN-15911
H2O + Glycine + 5-10-Methylenetetrahydrofolate <=> L-Serine + Tetrahydrofolate
  5,10-Methylenetetrahydrofolate:glycine hydroxymethyltransferase, rxn00692; EC 2.1.2.1; dG'0 1.5 +/- 0.2 kcal/mol (openTECR); KEGG R00945; MetaCyc GLYOHMETRANS-RXN; BiGG GHMT, GHMT2, GHMT2r, GHMT2rm, SHM1, SHM2; Rhea 15481, 15482, 15483, 15484; also called Glycine Hydroxymethyltransferase; L-serine hydroxymethyltransferase; L-threonine aldolase; Serine hydroxymethyltransferase
L-Serine + Tetrahydrofolate <=> H2O + Glycine + 5-10-Methylenetetrahydrofolate
  threonine aldolase, rxn19870; EC 2.1.2.1; dG'0 -1.5 +/- 0.2 kcal/mol (openTECR); KEGG R00945; MetaCyc GLYOHMETRANS-RXN; BiGG GHMT, GHMT2, GHMT2r, GHMT2rm, SHM1, SHM2; Rhea 15481, 15482, 15483, 15484; also called 5,10-Methylenetetrahydrofolate:glycine hydroxymethyltransferase; 5,10-methylenetetrahydrofolate:glycine hydroxymethyltransferase; Glycine Hydroxymethyltransferase; L-serine hydroxymethyltransferase; obsolete duplicate of rxn00692, rxn27914, rxn30686, rxn33977, rxn38130
L-Serine + Tetrahydrofolate <=> H2O + Glycine + 5-10-Methylenetetrahydrofolate
  threonine aldolase, rxn27914; EC 2.1.2.1; dG'0 -1.5 +/- 0.2 kcal/mol (openTECR); KEGG R00945; MetaCyc GLYOHMETRANS-RXN; BiGG GHMT, GHMT2, GHMT2r, GHMT2rm, SHM1, SHM2; Rhea 15481, 15482, 15483, 15484; also called 5,10-Methylenetetrahydrofolate:glycine hydroxymethyltransferase; 5,10-methylenetetrahydrofolate:glycine hydroxymethyltransferase; Glycine Hydroxymethyltransferase; L-serine hydroxymethyltransferase; obsolete duplicate of rxn00692, rxn19870, rxn30686, rxn33977, rxn38130
H2O + Glycine + 5-10-Methylenetetrahydrofolate <=> L-Serine + Tetrahydrofolate
  GLYOHMETRANS-RXN, rxn30686; EC 2.1.2.1; dG'0 1.5 +/- 0.2 kcal/mol (openTECR); KEGG R00945; MetaCyc GLYOHMETRANS-RXN; BiGG GHMT, GHMT2, GHMT2r, GHMT2rm, SHM1, SHM2; Rhea 15481, 15482, 15483, 15484; also called 5,10-Methylenetetrahydrofolate:glycine hydroxymethyltransferase; 5,10-methylenetetrahydrofolate:glycine hydroxymethyltransferase; Glycine Hydroxymethyltransferase; L-serine hydroxymethyltransferase; obsolete duplicate of rxn00692, rxn19870, rxn27914, rxn33977, rxn38130
Tetrahydrofolate + Chlorplastic Serine <=> Glycine + 5-10-Methylenetetrahydrofolate
  Glycine Hydroxymethyltransferase, rxn33976; EC 2.1.2.1; not balanced as written (CPDFORMERROR)
L-Serine + Tetrahydrofolate <=> H2O + Glycine + 5-10-Methylenetetrahydrofolate
  Glycine Hydroxymethyltransferase, rxn33977; EC 2.1.2.1; dG'0 -1.5 +/- 0.2 kcal/mol (openTECR); KEGG R00945; MetaCyc GLYOHMETRANS-RXN; BiGG GHMT, GHMT2, GHMT2r, GHMT2rm, SHM1, SHM2; Rhea 15481, 15482, 15483, 15484; also called 5,10-Methylenetetrahydrofolate:glycine hydroxymethyltransferase; 5,10-methylenetetrahydrofolate:glycine hydroxymethyltransferase; L-serine hydroxymethyltransferase; L-threonine aldolase; obsolete duplicate of rxn00692, rxn19870, rxn27914, rxn30686, rxn38130
L-Serine + Tetrahydrofolate <=> H2O + Glycine + 5-10-Methylenetetrahydrofolate
  GLYOHMETRANS-RXN.e, rxn38130; EC 2.1.2.1; dG'0 -1.5 +/- 0.2 kcal/mol (openTECR); KEGG R00945; MetaCyc GLYOHMETRANS-RXN; BiGG GHMT, GHMT2, GHMT2r, GHMT2rm, SHM1, SHM2; Rhea 15481, 15482, 15483, 15484; also called 5,10-Methylenetetrahydrofolate:glycine hydroxymethyltransferase; 5,10-methylenetetrahydrofolate:glycine hydroxymethyltransferase; Glycine Hydroxymethyltransferase; L-serine hydroxymethyltransferase; obsolete duplicate of rxn00692, rxn19870, rxn27914, rxn30686, rxn33977
L-Serine + THF-GLU-N <=> H2O + Glycine
  unnamed reaction, rxn48466; EC 2.1.2.1; MetaCyc GLYOHMETRANS-RXN; not balanced as written (MI:C:-20/H:-21/N:-7/O:-5/R:-1|CI:1)
10-Formyltetrahydrofolate + GAR <=> H+ + Tetrahydrofolate + N-Formyl-GAR
  10-Formyltetrahydrofolate:5'-phosphoribosylglycinamide formyltransferase, rxn03004; EC 2.1.2.2; KEGG R04325; MetaCyc GART-RXN; BiGG ADE8, GARFT, GARFTi; Rhea 15053, 15054, 15055, 15056; also called 10-Formyltetrahydrofolate:5'-phosphoribosylglycinamide; 10-formyltetrahydrofolate:5'-phosphoribosylglycinamide N-formyltransferase; 2-amino-N-ribosylacetamide 5'-phosphate transformylase; 5,10-methenyltetrahydrofolate:2-amino-N-ribosylacetamide ribonucleotide transformylase
2 H+ + Tetrahydrofolate + N-Formyl-GAR <=> H2O + 5-10-Methenyltetrahydrofolate + GAR
  R04326, rxn03005; EC 2.1.2.2; KEGG R04326; Rhea 31131, 31132, 31133, 31134; also called N2-Formyl-N1-(5-phospho-D-ribosyl)glycinamide formyltransferase
10-Formyltetrahydrofolate + GAR <=> H+ + Tetrahydrofolate + N-Formyl-GAR
  GART-RXN.d, rxn27872; EC 2.1.2.2; KEGG R04325; MetaCyc GART-RXN; BiGG ADE8, GARFT, GARFTi; Rhea 15053, 15054, 15055, 15056; also called 10-Formyltetrahydrofolate:5'-phosphoribosylglycinamide; 10-Formyltetrahydrofolate:5'-phosphoribosylglycinamide formyltransferase; 10-formyltetrahydrofolate:5'-phosphoribosylglycinamide N-formyltransferase; 2-amino-N-ribosylacetamide 5'-phosphate transformylase; obsolete duplicate of rxn03004, rxn32750
10-Formyltetrahydrofolate + GAR <=> H+ + Tetrahydrofolate + N-Formyl-GAR
  Phosphoribosylglycinamide formyltransferase, rxn32750; EC 2.1.2.2; KEGG R04325; MetaCyc GART-RXN; BiGG ADE8, GARFT, GARFTi; Rhea 15053, 15054, 15055, 15056; also called 10-Formyltetrahydrofolate:5'-phosphoribosylglycinamide; 10-Formyltetrahydrofolate:5'-phosphoribosylglycinamide formyltransferase; 10-formyltetrahydrofolate:5'-phosphoribosylglycinamide N-formyltransferase; 2-amino-N-ribosylacetamide 5'-phosphate transformylase; obsolete duplicate of rxn03004, rxn27872
H2O + 5-10-Methenyltetrahydrofolate + GAR <=> 2 H+ + Tetrahydrofolate + N-Formyl-GAR
  -, rxn33724; EC 2.1.2.2; KEGG R04326; Rhea 31131, 31132, 31133, 31134; also called N2-Formyl-N1-(5-phospho-D-ribosyl)glycinamide formyltransferase; obsolete duplicate of rxn03005, rxn35343
2 H+ + Tetrahydrofolate + N-Formyl-GAR <=> H2O + 5-10-Methenyltetrahydrofolate + GAR
  N2-Formyl-N1-(5-phospho-D-ribosyl)glycinamide formyltransferase, mitochondria, rxn35343; EC 2.1.2.2; KEGG R04326; Rhea 31131, 31132, 31133, 31134; also called N2-Formyl-N1-(5-phospho-D-ribosyl)glycinamide formyltransferase; obsolete duplicate of rxn03005, rxn33724
GAR + FORMYL-THF-GLU-N <=> H+ + N-Formyl-GAR + THF-GLU-N
  unnamed reaction, rxn43869; EC 2.1.2.2; MetaCyc GART-RXN
H2O + IMP => FAICAR
  IMP 1,2-hydrolase (decyclizing), rxn00832; EC 2.1.2.3, 3.5.4.10; KEGG R01127; MetaCyc IMPCYCLOHYDROLASE-RXN; BiGG ADE16_2, ADE17_2, IMPC, IMPCir; Rhea 18445, 18446, 18447, 18448; also called IMP cyclohydrolase; IMPcyclohydrolase; inosinate cyclohydrolase; inosinicase
10-Formyltetrahydrofolate + AICAR <=> Tetrahydrofolate + FAICAR
  10-Formyltetrahydrofolate:5'-phosphoribosyl-5-amino-4-imidazolecarboxamide formyltransferase, rxn03137; EC 2.1.2.3; dG'0 2.2 +/- 0.0 kcal/mol (openTECR); KEGG R04560; MetaCyc AICARTRANSFORM-RXN; BiGG ADE16_1, ADE17_1, AICART; Rhea 22192, 22193, 22194, 22195; also called 10-Formyltetrahydrofolate:5'-phosphoribosyl-5-amino-4-; 10-formyltetrahydrofolate:5'-phosphoribosyl-5-amino-4-imidazole-carboxamide N-formyltransferase; 5'-phosphoribosyl-5-amino-4-imidazolecarboxamide formyltransferase; 5-amino-1-ribosyl-4-imidazolecarboxamide 5'-phosphate transformylase
10-Formyltetrahydrofolate + AICAR <=> Tetrahydrofolate + FAICAR
  AICARTRANSFORM-RXN.d, rxn27692; EC 2.1.2.3; dG'0 2.2 +/- 0.0 kcal/mol (openTECR); KEGG R04560; MetaCyc AICARTRANSFORM-RXN; BiGG ADE16_1, ADE17_1, AICART; Rhea 22192, 22193, 22194, 22195; also called 10-Formyltetrahydrofolate:5'-phosphoribosyl-5-amino-4-; 10-Formyltetrahydrofolate:5'-phosphoribosyl-5-amino-4-imidazolecarboxamide formyltransferase; 10-formyltetrahydrofolate:5'-phosphoribosyl-5-amino-4-imidazole-carboxamide N-formyltransferase; 10-formyltetrahydrofolate:5'-phosphoribosyl-5-amino-4-imidazolecarboxamide formyltransferase; obsolete duplicate of rxn03137
H2O + IMP => FAICAR
  IMPCYCLOHYDROLASE-RXN.d, rxn27945; EC 2.1.2.3, 3.5.4.10; KEGG R01127; MetaCyc IMPCYCLOHYDROLASE-RXN; BiGG ADE16_2, ADE17_2, IMPC, IMPCir; Rhea 18445, 18446, 18447, 18448; also called IMP 1,2-hydrolase (decyclizing); IMP cyclohydrolase; IMPcyclohydrolase; inosinate cyclohydrolase; obsolete duplicate of rxn00832, rxn30710
H2O + IMP => FAICAR
  IMPCYCLOHYDROLASE-RXN, rxn30710; EC 2.1.2.3, 3.5.4.10; KEGG R01127; MetaCyc IMPCYCLOHYDROLASE-RXN; BiGG ADE16_2, ADE17_2, IMPC, IMPCir; Rhea 18445, 18446, 18447, 18448; also called IMP 1,2-hydrolase (decyclizing); IMP cyclohydrolase; IMPcyclohydrolase; inosinate cyclohydrolase; obsolete duplicate of rxn00832, rxn27945
AICAR + FORMYL-THF-GLU-N <=> FAICAR + THF-GLU-N
  5-aminoimidazole-4-carboxamide ribonucleotide transformylase, rxn44635; EC 2.1.2.3; MetaCyc AICARTRANSFORM-RXN
Glycine + 5-Formiminotetrahydrofolate <=> Tetrahydrofolate + Formiminoglycine
  5-Formiminotetrahydrofolate:glycine N-formiminotransferase, rxn01968; EC 2.1.2.4; dG'0 -0.8 +/- 0.2 kcal/mol (openTECR); KEGG R02729; MetaCyc GLYCINE-FORMIMINOTRANSFERASE-RXN; Rhea 24288, 24289, 24290, 24291; also called 5-formimidoyltetrahydrofolate:glycine N-formimidoyltransferase; FIG formiminotransferase; formiminoglycine formiminotransferase; glycine formimidoyltransferase
Glycine + 5-Formiminotetrahydrofolate <=> Formiminoglycine + THF-GLU-N
  unnamed reaction, rxn41061; EC 2.1.2.4; MetaCyc GLYCINE-FORMIMINOTRANSFERASE-RXN; not balanced as written (MI:O:-1/R:1|CI:1)
L-Glutamate + 5-Formiminotetrahydrofolate <=> Tetrahydrofolate + N-Formimino-L-glutamate
  5-Formiminotetrahydrofolate:L-glutamate N-formiminotransferase, rxn01641; EC 2.1.2.5; dG'0 0.7 +/- 1.2 kcal/mol (openTECR); KEGG R02287; MetaCyc GLUTAMATE-FORMIMINOTRANSFERASE-RXN; Rhea 15097, 15098, 15099, 15100; also called 5-formimidoyltetrahydrofolate:L-glutamate N-formimidoyltransferase; formiminoglutamic acid transferase; formiminoglutamic formiminotransferase; glutamate formimidoyltransferase
L-Glutamate + 5-Formyltetrahydrofolate <=> H+ + Tetrahydrofolate + N-Formyl-L-glutamate
  5-Formyltetrahydrofolate:L-glutamate N-formiminotransferase, rxn02283; EC 2.1.2.5; KEGG R03189; Rhea 23240, 23241, 23242, 23243
L-Glutamate + 5-Formiminotetrahydrofolate <=> N-Formimino-L-glutamate + THF-GLU-N
  unnamed reaction, rxn47589; EC 2.1.2.5; MetaCyc GLUTAMATE-FORMIMINOTRANSFERASE-RXN; not balanced as written (MI:O:-1/R:1|CI:1)
H2O + D-Alanine + 5-10-Methylenetetrahydrofolate <=> Tetrahydrofolate + 2-Methylserine
  5,10-Methylenetetrahydrofolate:D-alanine 2-hydroxymethyltransferase, rxn00911; EC 2.1.2.7; dG'0 0.7 +/- 0.0 kcal/mol (openTECR); KEGG R01225; MetaCyc D-ALANINE-HYDROXYMETHYLTRANSFERASE-RXN; Rhea 10064, 10065, 10066, 10067; also called 2-methylserine hydroxymethyltransferase; D-alanine 2-hydroxymethyltransferase
H2O + D-Alanine + METHYLENE-THF-GLU-N <=> 2-Methylserine + THF-GLU-N
  unnamed reaction, rxn44339; EC 2.1.2.7; MetaCyc D-ALANINE-HYDROXYMETHYLTRANSFERASE-RXN
H2O + 5-10-Methylenetetrahydrofolate + dCMP <=> Tetrahydrofolate + 5-Hydroxymethyldeoxycytidylate
  5,10-Methylenetetrahydrofolate:deoxycytidylate 5-hydroxymethyltransferase, rxn01223; EC 2.1.2.8; dG'0 -2.4 +/- 0.7 kcal/mol (eQuilibrator); KEGG R01669; MetaCyc 2.1.2.8-RXN; Rhea 11280, 11281, 11282, 11283; also called 5'-hydroxymethyltransferase; 5,10-Methylenetetrahydrofolate:deoxycytidylate; d-cytidine 5'-monophosphate hydroxymethylase; dCMP hydroxymethylase
H2O + dCMP + METHYLENE-THF-GLU-N <=> 5-Hydroxymethyldeoxycytidylate + THF-GLU-N
  unnamed reaction, rxn41931; EC 2.1.2.8; MetaCyc 2.1.2.8-RXN
10-Formyltetrahydrofolate + L-Methionyl-tRNA <=> H+ + Tetrahydrofolate + N-Formylmethionyl-tRNA
  10-Formyltetrahydrofolate:L-methionyl-tRNA N-formyltransferase, rxn06538; EC 2.1.2.9; KEGG R03940; BiGG FMETTRS, FMETTRSm, FMT1; also called Methionyl-tRNA formyltransferase
10-Formyltetrahydrofolate + L-methionyl-tRNAfmet <=> H+ + Tetrahydrofolate + N-formyl-L-methionyl-tRNAfmet
  methionyl-transfer RNA transformylase, rxn20195; EC 2.1.2.9; MetaCyc METHIONYL-TRNA-FORMYLTRANSFERASE-RXN; Rhea 24380, 24381, 24382, 24383; also called 10-formyltetrahydrofolate:L-methionyl-tRNA N-formyltransferase; N10-formyltetrahydrofolic-methionyl-transfer ribonucleic transformylase; formylmethionyl-transfer ribonucleic synthetase; methionyl ribonucleic formyltransferase
10-Formyltetrahydrofolate + L-Methionyl-tRNA <=> H+ + Tetrahydrofolate + N-Formylmethionyl-tRNA
  Methionyl-tRNA formyltransferase, mitochondrial, rxn30128; EC 2.1.2.9; KEGG R03940; BiGG FMETTRS, FMETTRSm, FMT1; also called 10-Formyltetrahydrofolate:L-methionyl-tRNA N-formyltransferase; Methionyl-tRNA formyltransferase; obsolete duplicate of rxn06538
FORMYL-THF-GLU-N + L-methionyl-tRNAfmet <=> H+ + THF-GLU-N
  unnamed reaction, rxn46982; EC 2.1.2.9; MetaCyc METHIONYL-TRNA-FORMYLTRANSFERASE-RXN; not balanced as written (MI:C:-34/H:-43/N:-12/O:-23/P:-3/R:-1/S:-1|CI:3)
H2O + 5-10-Methenyltetrahydrofolate <=> H+ + 5-Formyltetrahydrofolate
  S-Aminomethyldihydrolipoylprotein:(6S)-tetrahydrofolate aminomethyltransferase (ammonia-forming), rxn01652; EC 2.1.2.10; KEGG R02300; MetaCyc RXN-6321; BiGG FOMETR, THFATm; Rhea 34767, 34768, 34769, 34770; also called S-Aminomethyldihydrolipoylprotein:(6S)-tetrahydrofolate; aminomethyltransferase (ammonia-forming); tetrahydrofolate aminomethyltransferase
Tetrahydrofolate + S-Aminomethyldihydrolipoylprotein <=> NH3 + 5-10-Methylenetetrahydrofolate + Dihydrolipolprotein
  S-aminomethyldihydrolipoylprotein:(6S)-tetrahydrofolate aminomethyltransferase (ammonia-forming), rxn06600; EC 2.1.2.10; KEGG R04125; BiGG GCCb, GCCbim; also called S-aminomethyldihydrolipoylprotein:(6S)-tetrahydrofolate; aminomethyltransferase (ammonia-forming); glycine cleavage complex; glycine-cleavage complex (lipoylprotein) irreversible
Tetrahydrofolate + AMINOMETHYLDIHYDROLIPOYL-GCVH <=> NH3 + 5-10-Methylenetetrahydrofolate + DIHYDROLIPOYL-GCVH
  [protein]-8-S-aminomethyldihydrolipoyllysine:tetrahydrofolate aminomethyltransferase (ammonia-forming), rxn19766; EC 2.1.2.10; MetaCyc GCVT-RXN; also called S-aminomethyldihydrolipoylprotein:(6S)-tetrahydrofolate aminomethyltransferase (ammonia-forming); T-protein; [protein]-S8-aminomethyldihydrolipoyllysine:tetrahydrofolate aminomethyltransferase (ammonia-forming); aminomethyltransferase
Tetrahydrofolate + AMINOMETHYLDIHYDROLIPOYL-GCVH <=> NH3 + 5-10-Methylenetetrahydrofolate + DIHYDROLIPOYL-GCVH
  [protein]-8-S-aminomethyldihydrolipoyllysine:tetrahydrofolate aminomethyltransferase (ammonia-forming), rxn19767; EC 2.1.2.10; MetaCyc GCVT-RXN; also called S-aminomethyldihydrolipoylprotein:(6S)-tetrahydrofolate aminomethyltransferase (ammonia-forming); T-protein; [protein]-S8-aminomethyldihydrolipoyllysine:tetrahydrofolate aminomethyltransferase (ammonia-forming); aminomethyltransferase; obsolete duplicate of rxn19766
H2O + 5-10-Methenyltetrahydrofolate <=> H+ + 5-Formyltetrahydrofolate
  RXN-6321.m, rxn24149; EC 2.1.2.10; KEGG R02300; MetaCyc RXN-6321; BiGG FOMETR, THFATm; Rhea 34767, 34768, 34769, 34770; also called S-Aminomethyldihydrolipoylprotein:(6S)-tetrahydrofolate; S-Aminomethyldihydrolipoylprotein:(6S)-tetrahydrofolate aminomethyltransferase (ammonia-forming); aminomethyltransferase (ammonia-forming); tetrahydrofolate aminomethyltransferase; obsolete duplicate of rxn01652
Tetrahydrofolate + S-Aminomethyldihydrolipoylprotein <=> NH3 + 5-10-Methylenetetrahydrofolate + Dihydrolipolprotein
  S-aminomethyldihydrolipoylprotein:(6S)-tetrahydrofolate, rxn30312; EC 2.1.2.10; KEGG R04125; BiGG GCCb, GCCbim; also called S-aminomethyldihydrolipoylprotein:(6S)-tetrahydrofolate aminomethyltransferase (ammonia-forming); aminomethyltransferase (ammonia-forming); glycine cleavage complex; glycine-cleavage complex (lipoylprotein) irreversible; obsolete duplicate of rxn06600, rxn30385
Tetrahydrofolate + S-Aminomethyldihydrolipoylprotein <=> NH3 + 5-10-Methylenetetrahydrofolate + Dihydrolipolprotein
  glycine-cleavage complex (lipoylprotein) irreversible, mitochondrial, rxn30385; EC 2.1.2.10; KEGG R04125; BiGG GCCb, GCCbim; also called S-aminomethyldihydrolipoylprotein:(6S)-tetrahydrofolate; S-aminomethyldihydrolipoylprotein:(6S)-tetrahydrofolate aminomethyltransferase (ammonia-forming); aminomethyltransferase (ammonia-forming); glycine cleavage complex; obsolete duplicate of rxn06600, rxn30312
AMINOMETHYLDIHYDROLIPOYL-GCVH + THF-GLU-N <=> NH3 + DIHYDROLIPOYL-GCVH
  unnamed reaction, rxn41294; EC 2.1.2.10; MetaCyc GCVT-RXN; not balanced as written (MI:C:-20/H:-21/N:-7/O:-5/R:-1|CI:1)
2-Dehydropantoate <=> Formaldehyde + 3-Methyl-2-oxobutanoate
  2-dehydropantoate formaldehyde-lyase (3-methyl-2-oxobutanoate-forming), rxn00905; EC 2.1.2.11, 4.1.2.12; KEGG R01216; MetaCyc KETOPANTOALDOLASE-RXN; Rhea 23276, 23277, 23278, 23279; also called 2-Hydroxy-2-isopropylbutanedioate formaldehyde-lyase; 2-dehydropantoate aldolase; 2-dehydropantoate formaldehyde-lyase; ketopantoaldolase
H2O + 3-Methyl-2-oxobutanoate + 5-10-Methylenetetrahydrofolate <=> Tetrahydrofolate + 2-Dehydropantoate
  5,10-Methylenetetrahydrofolate:3-methyl-2-oxobutanoate hydroxymethyltransferase, rxn00912; EC 2.1.2.11; KEGG R01226; MetaCyc 3-CH3-2-OXOBUTANOATE-OH-CH3-XFER-RXN; BiGG ECM31, MOHMT; Rhea 11824, 11825, 11826, 11827; also called 3-methyl-2-oxobutanoate hydroxymethyltransferase; 3-methyl-2-oxobutanoatehydroxymethyltransferase; 5,10-Methylenetetrahydrofolate:3-methyl-2-oxobutanoate; 5,10-methylene tetrahydrofolate:alpha-ketoisovalerate hydroxymethyltransferase
H2O + 3-Methyl-2-oxobutanoate + 5-10-Methylenetetrahydrofolate <=> Tetrahydrofolate + 2-Dehydropantoate
  dehydropantoate hydroxymethyltransferase, rxn17749; EC 2.1.2.11; KEGG R01226; MetaCyc 3-CH3-2-OXOBUTANOATE-OH-CH3-XFER-RXN; BiGG ECM31, MOHMT; Rhea 11824, 11825, 11826, 11827; also called 3-methyl-2-oxobutanoate hydroxymethyltransferase; 3-methyl-2-oxobutanoatehydroxymethyltransferase; 5,10-Methylenetetrahydrofolate:3-methyl-2-oxobutanoate; 5,10-Methylenetetrahydrofolate:3-methyl-2-oxobutanoate hydroxymethyltransferase; obsolete duplicate of rxn00912, rxn30578
H2O + 3-Methyl-2-oxobutanoate + 5-10-Methylenetetrahydrofolate <=> Tetrahydrofolate + 2-Dehydropantoate
  3-CH3-2-OXOBUTANOATE-OH-CH3-XFER-RXN, rxn30578; EC 2.1.2.11; KEGG R01226; MetaCyc 3-CH3-2-OXOBUTANOATE-OH-CH3-XFER-RXN; BiGG ECM31, MOHMT; Rhea 11824, 11825, 11826, 11827; also called 3-methyl-2-oxobutanoate hydroxymethyltransferase; 3-methyl-2-oxobutanoatehydroxymethyltransferase; 5,10-Methylenetetrahydrofolate:3-methyl-2-oxobutanoate; 5,10-Methylenetetrahydrofolate:3-methyl-2-oxobutanoate hydroxymethyltransferase; obsolete duplicate of rxn00912, rxn17749
H2O + 3-Methyl-2-oxobutanoate + 5,10-Methylenetetrahydromethanopterin <=> 2-Dehydropantoate + H4MPT
  unnamed reaction, rxn46480; EC 2.1.2.11; MetaCyc RXN-15635
10-Formyltetrahydrofolate + UDP-L-Ara4N <=> H+ + Tetrahydrofolate + UDP-L-Ara4FN
  R07660, rxn07475; EC 2.1.2.13; KEGG R07660; MetaCyc RXN0-1862; Rhea 24706, 24707, 24708, 24709; also called 10-formyltetrahydrofolate:UDP-4-amino-4-deoxy-beta-L-arabinose N-formyltransferase; ArnAFT; UDP-4-amino-4-deoxy-L-arabinose formyltransferase; UDP-L-Ara4N formyltransferase
UDP-L-Ara4N + FORMYL-THF-GLU-N <=> H+ + UDP-L-Ara4FN + THF-GLU-N
  unnamed reaction, rxn41405; EC 2.1.2.13; MetaCyc RXN0-1862